A KEGG ortholog group

Pathways
  ABC transporters (map02010)

Functional classification
  KEGG Orthology (KO) > Brite Hierarchies > Protein families: signaling and cellular processes > Transporters
  Transporters > ABC transporters, prokaryotic type > Peptide and nickel transporters > Microcin C transporter

Name of this ortholog: microcin C transport system substrate-binding protein
KEGG ortholog K13893
Symbol: yejA

Genes in model organisms
  Escherichia coli K-12 MG1655: yejA
  Pseudomonas aeruginosa PAO1: PA1810, PA1811, PA2058

Cross-references
  COG: COG4166
  TC: 3.A.1.5.21 3.A.1.5.24

References
  Novikova M et al. The Escherichia coli Yej transporter is required for the uptake of translation inhibitor microcin C. J Bacteriol 189:8361-5 (2007) doi:10.1128/JB.01028-07
